Pathway: L-arginine biosynthesis
Organism: Delftia acidovorans (strain DSM 14801 / SPH-1)

Class: Amino-acid biosynthesis

Sub-pathway: L-arginine from L-ornithine and carbamoyl phosphate
Step 2 of 3: Argininosuccinate synthase, gene argG (Daci_4776), UniProt A9BM60, EC 6.3.4.5
  L-citrulline + L-aspartate + ATP = 2-(N(omega)-L-arginino)succinate + AMP + diphosphate + H(+) [RHEA:10932]
  Location: Cytoplasm
  Evidence for the pathway: by sequence model

Sub-pathway: N(2)-acetyl-L-ornithine from L-glutamate
Step 2 of 4: Acetylglutamate kinase, gene argB (Daci_1321), UniProt A9BY30, EC 2.7.2.8
  N-acetyl-L-glutamate + ATP = N-acetyl-L-glutamyl 5-phosphate + ADP [RHEA:14629]
  Location: Cytoplasm
  Function: Catalyzes the ATP-dependent phosphorylation of N-acetyl-L-glutamate.
  Evidence for the pathway: by sequence model
